MDC1-MRE11-RAD50-NBS1 complex

Organism: Homo sapiens

Subunits:
Mediator of DNA damage checkpoint protein 1 (MDC1, UniProt Q14676). Required for checkpoint mediated cell cycle arrest in response to DNA damage within both the S phase and G2/M phases of the cell cycle. May serve as a scaffold for the recruitment of DNA repair and signal transduction proteins to discrete foci of DNA damage marked by 'Ser-139' phosphorylation of histone H2AFX. Also required for downstream events subsequent to the recruitment of these proteins. These include phosphorylation and activation of the ATM, CHEK1 and CHEK2 kinases, and stabilization of TP53 and apoptosis. ATM and CHEK2 may also be activated independently by a parallel pathway mediated by TP53BP1.
Double-strand break repair protein MRE11A (MRE11A, UniProt P49959). Component of the MRN complex, which plays a central role in double-strand break (DSB) repair, DNA recombination, maintenance of telomere integrity and meiosis. The complex possesses single-strand endonuclease activity and double-strand- specific 3'-5' exonuclease activity, which are provided by MRE11A. RAD50 may be required to bind DNA ends and hold them in close proximity. This could facilitate searches for short or long regions of sequence homology in the recombining DNA templates, and may also stimulate the activity of DNA ligases and/or restrict the nuclease activity of MRE11A to prevent nucleolytic degradation past a given point. The complex may also be required for DNA damage signaling via activation of the ATM kinase. In telomeres the MRN complex may modulate t-loop formation
Nibrin (NBN, UniProt O60934). Component of the MRE11-RAD50-NBN (MRN complex) which plays a critical role in the cellular response to DNA damage and the maintenance of chromosome integrity. The complex is involved in double-strand break (DSB) repair, DNA recombination, maintenance of telomere integrity, cell cycle checkpoint control and meiosis. The complex possesses single-strand endonuclease activity and double-strand-specific 3'-5' exonuclease activity, which are provided by MRE11A. RAD50 may be required to bind DNA ends and hold them in close proximity. NBN modulate the DNA damage signal sensing by recruiting PI3/PI4-kinase family members ATM, ATR, and probably DNA-PKcs to the DNA damage sites and activating their functions. It can also recruit MRE11 and RAD50 to the proximity of DSBs by an interaction with the histone H2AX. NBN also functions in telomere length maintenance by generating the 3' overhang which serves as a primer for telomerase dependent telomere elongation. NBN is a major player in the control of intra-S-phase checkpoint and there is some evidence that NBN is involved in G1 and G2 checkpoints. The roles of NBS1/MRN encompass DNA damage sensor, signal transducer, and effector, which enable cells to maintain DNA integrity and genomic stability. Forms a complex with RBBP8 to link DNA double-strand break sensing to resection. Enhances AKT1 phosphorylation possibly by association with the mTORC2 complex.
DNA repair protein RAD50 (RAD50, UniProt Q92878), EC 3.6.-.-. Component of the MRN complex, which plays a central role in double-strand break (DSB) repair, DNA recombination, maintenance of telomere integrity and meiosis. The complex possesses single-strand endonuclease activity and double-strand-specific 3'-5' exonuclease activity, which are provided by MRE11A. RAD50 may be required to bind DNA ends and hold them in close proximity. This could facilitate searches for short or long regions of sequence homology in the recombining DNA templates, and may also stimulate the activity of DNA ligases and/or restrict the nuclease activity of MRE11A to prevent nucleolytic degradation past a given point. The complex may also be required for DNA damage signaling via activation of the ATM kinase. In telomeres the MRN complex may modulate t-loop formation.